Pathway figure: Exosome miRNA regulation of DLBCL therapy resistance
Paper: Exosomal miRNA as a biomarker for diagnosis and prognosis, and a new target for regulating treatment resistance in DLBCL: a research progress narrative review. Huifang He, et al. Transl Cancer Res. 2026 May 25;15(5). PMC13265192, F2
Automatic matches of the figure's words to Homo sapiens gene names (unchecked): AGO1, AGO2

Caption: Exosome miRNA regulation of DLBCL therapy resistance. Exosomal miRNAs participate in the regulation of therapy resistance through five major pathways: 1. signaling pathway regulation; 2. post-transcriptional regulation; 3. tumor microenvironment remodeling; 4. drug metabolism regulation; 5. autophagy and apoptosis regulation. DLBCL, diffuse large B-cell lymphoma
